AVPR1A
Type: protein
Organism: Homo sapiens
Identifier: P37288
Protein name: Vasopressin V1a receptor

Curated causal relations that act on it:
1. vasopressin (small molecule) up-regulates the activity of AVPR1A by chemical activation.
  Evidence (PMID 31160049; Homo sapiens, HEK-293A cell; Ligand-GPCR dataset): Here we systematically quantified ligand-induced interactions between 148 GPCRs and all 11 unique G alpha subunit C-termini. For each receptor, we probed chimeric G alpha subunit activation via a transforming growth factor-alpha (TGF alpha) shedding response in HEK293 cells lacking endogenous Gq/11- and G12/13- signaling.   We defined positive coupling if any member of the subfamily scored LogRAi ≥ -1 and negative coupling if all of the members scored LogRAi < -1 (Figure 3A-B). ROC analysis gives AUC = 0.78 (Figure S4A) when considering high-confidence known coupling data and suggested a threshold of LogRAi ≥ -1.0 for defining true couplings.   The score associated to this interaction has a LogRAi ≥ -1.0.